Ortholog: ubiquitin-conjugating enzyme E2 N
KEGG ortholog K10580
Symbol: UBE2N, BLU, UBC13
EC: 2.3.2.23

[Pathways]
- Homologous recombination (map03440)
- Ubiquitin mediated proteolysis (map04120)
- Toll and Imd signaling pathway (map04624)
- Shigellosis (map05131)

[Functional classification]
- KEGG Orthology (KO) > Brite Hierarchies > Protein families: genetic information processing > Ubiquitin system
- KEGG Orthology (KO) > Brite Hierarchies > Protein families: genetic information processing > DNA repair and recombination proteins
- Enzymes > 2. Transferases > 2.3  Acyltransferases > 2.3.2  Aminoacyltransferases > 2.3.2.23  E2 ubiquitin-conjugating enzyme
- Ubiquitin system > Ubiquitin-conjugating enzymes (E2) > Ubiquitin-conjugating enzymes
- DNA repair and recombination proteins > Eukaryotic type > TLS (translesion DNA synthesis) factors > Rad6 epistasis group

[Genes in model organisms]
- Homo sapiens (human): UBE2NL, UBE2N
- Mus musculus (house mouse): Gm3213, Ube2n
- Drosophila melanogaster (fruit fly): ben, CG3473
- Caenorhabditis elegans (nematode): ubc-13
- Saccharomyces cerevisiae (budding yeast): UBC13
- Arabidopsis thaliana (thale cress): UBC36, UBC35
- Rattus norvegicus (rat): 100910895, 103690504, Ube2n
- Danio rerio (zebrafish): ube2nb, ube2na
- Schizosaccharomyces pombe (fission yeast): ubc13
- Oryza sativa japonica (Japanese rice): 4325904

[Cross-references]
- COG: COG5078
- GO: 0061631

[References]
- Bothos J et al. The Chfr mitotic checkpoint protein functions with Ubc13-Mms2 to form Lys63-linked polyubiquitin chains. Oncogene 22:7101-7 (2003) doi:10.1038/sj.onc.1206831
- David Y et al. The E2 ubiquitin-conjugating enzymes direct polyubiquitination to preferred lysines. J Biol Chem 285:8595-604 (2010) doi:10.1074/jbc.M109.089003
- Brusky J et al. UBC13, a DNA-damage-inducible gene, is a member of the error-free postreplication repair pathway in Saccharomyces cerevisiae. Curr Genet 37:168-74 (2000) doi:10.1007/s002940050515
